# Familial Amyloid Polyneuropathy, Type IV
Organism: Homo sapiens
Source: DisGeNet, disease

Members (2):
1. GSN, TTR